MNXR132773: acyl-CoA oxidase

Reaction: 2E,9Z,12Z-octadecatrienoic acid (MNXM166016) + H2O2 (MNXM732620) = O2 (MNXM735438) + (9Z,12Z)-octadecadienoyl-CoA (MNXM735506)
Not balanced or not checked.
EC numbers: 1.3.3.6 (acyl-CoA oxidase)

The same reaction in each source database:
- SABIO-RK 6522: O2 + Linoleoyl-CoA = H2O2 + 2-trans-9-trans-12-trans-Octadecatrienoyl-CoA
